EC 2.3.1.289: aureothin polyketide synthase system

Reaction catalysed:
- 4-nitrobenzoyl-CoA + 4 (S)-methylmalonyl-CoA + malonyl-CoA + 4 NADPH + 8 H(+) = demethylluteothin + 5 CO2 + 4 NADP(+) + 6 CoA + 3 H2O
Other names: aureothin polyketide synthase complex
Comments:
- This polyketide synthase, characterized from the bacterium Streptomyces thioluteus, generates the backbone of the antibiotic aureothin.
- It is composed of 4 modules that total 18 domains and is encoded by three genes.
- The enzyme accepts the unusual starter unit 4-nitrobenzoyl-CoA and extends it by 4 molecules of (S)-methylmalonyl-CoA and a single molecule of malonyl-CoA.
- The first module (encoded by aurA) is used twice in an iterative fashion, so that the five Claisen condensation reactions are catalyzed by only four modules.
- The iteration becomes possible by the transfer of the [acp]-bound polyketide intermediate back to the ketosynthase (KS) domain on the opposite polyketide synthase strand (polyketides are homodimeric).
Class: Transferases (EC 2.-.-.-) > Acyltransferases (EC 2.3.-.-) > Transferring groups other than amino-acyl groups (EC 2.3.1.-)
Rhea reactions: 4-nitrobenzoyl-CoA + 4 (S)-methylmalonyl-CoA + malonyl-CoA + 4 NADPH + 8 H(+) = demethylluteothin + 5 CO2 + 4 NADP(+) + 6 CoA + 3 H2O (RHEA:58932)
